Hip1 (MGI:MGI:1099804)
GO-CAM causal activity model. Organism: Mus musculus.

Annotated activities:
- Hip1 has clathrin binding [sequence orthology: GO_REF:0000008]
- Hip1 acts causally upstream of or within regulation of apoptotic process [sequence orthology: PMID 11788820]
- Hip1 acts causally upstream of or within obsolete positive regulation of cysteine-type endopeptidase activity [sequence orthology: PMID 11788820]
- Hip1 acts causally upstream of or within apoptotic process [sequence orthology: PMID 11788820]
- Hip1 acts causally upstream of or within clathrin coat assembly [sequence orthology: PMID 11577110]
Other statements:
- Hip1 (located in Golgi apparatus) [sequence orthology: PMID 11788820]
- Hip1 (located in clathrin-coated vesicle) [sequence orthology: PMID 11577110]
- Hip1 (located in cytoplasm) [sequence orthology: GO_REF:0000008]